# Androstane steroid sulfates

SwissLipids class SLM:000501269.
Parent class: Androstane derivatives
ChEBI: CHEBI:131647
Lipid structures in the class: 3